EC 3.2.2.13: 1-methyladenosine nucleosidase (BRENDA)
Reaction: 1-methyladenosine + H2O = 1-methyladenine + D-ribose
Class: Hydrolases > Glycosylases > Hydrolysing N-glycosyl compounds
Synonyms: 1-methyladenosine hydrolase

Protein in Patiria pectinifera: studied in [Mita 1986, Shirai 1972]
Natural substrates and products in Patiria pectinifera: 1-methyladenosine + H2O -> 1-methyladenine + D-ribose (not adenosine) [Mita 1986]; 1-methyladenosine + H2O -> 1-methyladenine + D-ribose [Shirai 1972]
Activators (+) in Patiria pectinifera: 2-mercaptoethanol (10 fold activation) [Mita 1986]; cysteine (10 fold activation) [Mita 1986]; dithiothreitol (10 fold activation) [Mita 1986]; homocysteine (10 fold activation) [Mita 1986]
Inhibitors (-) in Patiria pectinifera: iodoacetamide [Mita 1986]; o-Iodosobenzoate [Mita 1986]; p-chloromercuribenzoate [Mita 1986]
Source tissue in Patiria pectinifera: ovarian follicle [Mita 1986]
Molecular weight in Patiria pectinifera: 96000 Da (gel filtration) [Shirai 1972]
Storage in Patiria pectinifera: 35°C, 2 h, 10% [Mita 1986, Shirai 1972]

Protein in Pisaster ochraceus: studied in [Tarr 1973]
Natural substrates and products in Pisaster ochraceus: 1-methyladenosine + H2O -> 1-methyladenine + D-ribose [Tarr 1973]
Inhibitors (-) in Pisaster ochraceus: 1-Methylguanosine [Tarr 1973]; 1-methylinosine [Tarr 1973]
KM in Pisaster ochraceus: 6.65-7.15 mM for 1-methyladenosine [Tarr 1973]
Source tissue in Pisaster ochraceus: testis (mature) [Tarr 1973]
pH range in Pisaster ochraceus: 6.2-9.5 (half maximum activity) [Tarr 1973]
Thermal stability in Pisaster ochraceus: 40 °C (inactivation) [Tarr 1973]
Storage in Pisaster ochraceus: 25°C, 2 h, 10% [Tarr 1973]; 40°C, 30 min, 21% [Tarr 1973]
Names used in Pisaster ochraceus: 1-methyladenosine hydrolase [Tarr 1973]

References:
[Mita 1986] Mita, M. Effect of disulfide-reducing agents on activity of 1-methlyadenosine ribohydrolase in starfish follicle cells (1986), Dev. Growth Differ., 28, 67-74.
[Tarr 1973] Tarr, H.L.A. 1-Methyladenosine hydrolase of starfish (Pisaster ochraceous) (1973), J. Fish. Res. Board Can., 30, 1861-1866.
[Shirai 1972] Shirai, H.; Kanani, H. 1-Methyladenosine ribohydrolase in the starfish ovary and its relation to oocyte maturation (1972), Exp. Cell Res., 75, 79-88.